Signalling family: Signaling by Tachykinins
Organism: Homo sapiens
Source: CellPhoneDB v5

Ligand -> receptor pairs (+ joins subunits):
1. TAC1 -> TACR2 (ligand-receptor)
2. TAC1 -> TACR1 (ligand-receptor)
3. TAC1 -> TACR3 (ligand-receptor)
4. TAC3 -> TACR2 (ligand-receptor)
5. TAC3 -> TACR1 (ligand-receptor)
6. TAC3 -> TACR3 (ligand-receptor)

Ligand-side genes: TAC1 (Protachykinin-1); TAC3 (Tachykinin-3)
Receptor genes: TACR1 (Substance-P receptor); TACR2 (Substance-K receptor); TACR3 (Neuromedin-K receptor)